Pivampicillin probenate (USAN)
KEGG drug D05521

[Properties]
- Formula: C22H29N3O6S. C13H19NO4S
- Exact mass: 748.2812
- Mol weight: 748.91

[Efficacy]
- Antibacterial, Cell wall biosynthesis inhibitor

[Targets]
- penicillin binding protein

[Pathways of the targets]
- Peptidoglycan biosynthesis (ko00550)

[Interactions]
- Drug interaction

[Class]
- Antibacterial
- DG01710  beta-Lactam antibiotic
- DG01713  Penicillin skeleton group
- DG01480  Penicillin
- DG01780  Extended spectrum penicillin

[Classification]
- Anatomical Therapeutic Chemical (ATC) classification > J ANTIINFECTIVES FOR SYSTEMIC USE > J01 ANTIBACTERIALS FOR SYSTEMIC USE > J01C BETA-LACTAM ANTIBACTERIALS, PENICILLINS > J01CA Penicillins with extended spectrum > J01CA02 Pivampicillin
- Drug groups > Antibacterial > DG01710  beta-Lactam antibiotic > DG01713  Penicillin skeleton group > DG01480  Penicillin > DG00518  Pivampicillin
- Drug groups > Antibacterial > DG01780  Extended spectrum penicillin > DG00518  Pivampicillin
- Antimicrobials > Antibacterials > Cell wall biosynthesis inhibitor, beta-lactam > Extended spectrum penicillin

[Comment]
- Active form of prodrug: Ampicillin
- ATC code: J01CA02
- Chemical structure group: DG00518

[Cross-references]
- CAS: 42190-91-0
- PubChem: 47207190
- LigandBox: D05521
